MNXR103577: RE1922

Reaction: S-adenosyl-L-homocysteine + (-)-Salsoline + H(+) = S-adenosyl-L-methionine + (S)-salsolinol
Mass and charge balanced.
Compounds:
- S-adenosyl-L-homocysteine (MNXM1102167; chebi:57856), C14H20N6O5S, charge 0, SMILES NC1=NC=NC2=C1N=CN2[C@@H]1O[C@H](CSCC[C@H]([NH3+])C(=O)[O-])[C@@H](O)[C@H]1O
- (-)-Salsoline (MNXM13455; chebi:112), C11H15NO2, charge 0, SMILES COC1=C(O)C=C2CCN[C@@H](C)C2=C1
- H(+) (MNXM1; mnx:PROTON), H, charge 1, SMILES [H+]
- S-adenosyl-L-methionine (MNXM1363767; chebi:59789), C15H23N6O5S, charge 1, SMILES C[S+](CC[C@H]([NH3+])C(=O)[O-])C[C@H]1O[C@@H](N2C=NC3=C2N=CN=C3N)[C@H](O)[C@@H]1O
- (S)-salsolinol (MNXM9366; chebi:113), C10H13NO2, charge 0, SMILES C[C@@H]1NCCC2=C1C=C(O)C(O)=C2

The same reaction in each source database:
- BiGG RE1922C (RE1922): S-Adenosyl-L-homocysteine + H+ + (-)-Salsoline = S-Adenosyl-L-methionine + (-)-Salsolinol
- VMH RE1922C: S-Adenosyl-L-methionine + (-)-Salsolinol => h + S-Adenosyl-L-homocysteine + (-)-Salsoline
